Cyhalothrin (BAN)
KEGG drug D07762
Also called: Coopertix [veterinary] (TN)

[Properties]
* Formula: C23H19ClF3NO3
* Exact mass: 449.1006
* Mol weight: 449.85

[Efficacy]
* Insecticide

[Targets]
* voltage-gated sodium channel

[Comment]
* Pyrethroid (pyrethrin derivative)
* Same as: C10983

[Cross-references]
* CAS: 68085-85-8
* PubChem: 51092054
* ChEBI: 4035
* LigandBox: D07762
* J-GLOBAL: J18.747J
